Activation of the calcineurin-NFAT pathway
NFAT Gene Family in Inflammation and Cancer. M.-G. Pan, et al. Curr Mol Med. ;13(4):543-554. PMC3694398, F2

Activation of the calcineurin-NFAT pathway. Upon receptor activation (TCR, RTKs, GPCRs, etc.), phospholipase C (PLC) is activated. Activated PLC catalyzes the hydrolysis of phosphatidylinositol-4,5-bisphosphonate (PIP2) to inisitol-1,4,5-triphosphate (IP3) and diacyl glycerol (DAG). IP3 binds to IP3R on the surface of the endoplasmic reticulum (ER), resulting in a brief efflux of calcium from the ER to the cytoplasm, transiently raising the calcium level in the cytoplasm but depleting the calcium store in the ER. The depletion of store calcium causes the calcium sensor STIM on the ER to form oligomers and translocate to the ER-plasma membrane junction where they bind to and activate Orai (CRAC channel) on the plasma membrane. Orai forms a tetramer channel and opens a sustained oscillating low amplitude influx of calcium that binds to the calcium sensor calmodulin (CAM) in the cytoplasm, forming a calcium/calmodulin/calcineurin complex, and activating calcineurin [–]. Calcineurin has a catalytic (CnA) and a regulatory subunit (CnB). Activated CnA dephosphorylates NFAT proteins and unmasks their NLSs, leading to their nuclear translocation [–].

Candidate Homo sapiens genes, from OCR of the figure and alias matching: PRKCI, PRKCZ, PRKCQ, PRKCH, PLCB4, PLCD1, PRKCB, PRKD3, PRKCA, NFATC2, NFATC3, NMUR1, PLCB3, PLCB1, PRKCD, PRKCE, NFATC4, PLCB2, PLCZ1, NFAT5, NFATC1, PLCE1, PLCD3, PLCG1, PRKCG, PLCG2, PLCD4
